# MKK1

Organism: Saccharomyces cerevisiae
Source: iPTMnet
Note: the organism is that of the substrates

Substrates (phosphorylation sites) (5):
- BBC1 (Bbc1p): S631 (PhosphoGRID); S634 (PhosphoGRID); S638 (PhosphoGRID); T636 (PhosphoGRID); PMID 15665377, 17330950, 18407956, 19684113, 19779198, 21177495, 19795423, 19823750
- CUE5 (ubiquitin-binding protein CUE5): S21 (PhosphoGRID); PMID 17330950, 18407956, 19779198, 19795423, 19823750, 21177495
- NPL3 (mRNA-binding protein NPL3): S349 (PhosphoGRID); PMID 11875433, 21177495
- PCT1 (choline-phosphate cytidylyltransferase): S346 (PhosphoGRID); PMID 15665377, 17330950, 18407956, 19779198, 20702584, 21126336, 21177495
- STP4 (Stp4p): T191 (PhosphoGRID); PMID 19779198, 21177495
